L-leucyl-tRNA(Leu):[protein] N-terminal L-arginine leucyltransferase
KEGG reaction R11444

## Equation
L-Leucyl-tRNA + L-Arginyl-protein <=> tRNA(Leu) + L-Leucyl-L-arginyl-protein

## Compounds
- tRNA(Leu) (C01645)
- L-Leucyl-tRNA (C02047, C21H32N6O11PR(C5H8O6PR)n)
- L-Arginyl-protein (C16739, C8H16N5O3R(C2H2NOR)n)
- L-Leucyl-L-arginyl-protein (C21386, C14H27N6O4R(C2H2NOR)n)

## Substrate-product pairs
- L-Arginyl-protein / L-Leucyl-L-arginyl-protein (RC00064)

## Enzymes
- lysine/arginine leucyltransferase (EC 2.3.2.6)

## Orthologs
- leucyl/phenylalanyl-tRNA---protein transferase (aat, K00684): E. coli aat

## Cross-references
- RHEA: 50419
